MNXR153451: phosphoethanolamine lipid A transport via vector (periplasm to extracellular)

Reaction: 7-O-[2-aminoethoxy(hydroxy)phosphoryl]-alpha-D-Kdo-(2->4)-alpha-D-Kdo-(2->6)-lipid A [side 1] = 7-O-[2-aminoethoxy(hydroxy)phosphoryl]-alpha-D-Kdo-(2->4)-alpha-D-Kdo-(2->6)-lipid A [side 2]
Mass and charge balanced. Transport between compartments.
Compounds:
- 7-O-[2-aminoethoxy(hydroxy)phosphoryl]-alpha-D-Kdo-(2->4)-alpha-D-Kdo-(2->6)-lipid A (MNXM731247; metacycM:CPD-11653), C112H202N3O42P3, charge -6, SMILES CCCCCCCCCCCCCC(=O)O[C@H](CCCCCCCCCCC)CC(=O)O[C@@H]1[C@@H](NC(=O)C[C@@H](CCCCCCCCCCC)OC(=O)CCCCCCCCCCC)[C@H](OC[C@H]2O[C@H](OP(=O)([O-])[O-])[C@H](NC(=O)C[C@H](O)CCCCCCCCCCC)[C@@H](OC(=O)C[C@H](O)CCCCCCCCCCC)[C@@H]2O)O[C@H](CO[C@@]2(C(=O)[O-])C[C@@H](O[C@]3(C(=O)[O-])C[C@@H](O)[C@@H](O)[C@@H]([C@@H](CO)OP(=O)([O-])OCC[NH3+])O3)[C@@H](O)[C@@H]([C@H](O)CO)O2)[C@H]1OP(=O)([O-])[O-]

The same reaction in each source database:
- ModelSEED rxn08419 (phosphoethanolamine lipid A transport via vector (periplasm to extracellular); ENLIPAtex; phosphoethanolamine lipid A transport via vector): phosphoethanolamine KDO(2)-lipid (A) [outside] = phosphoethanolamine KDO(2)-lipid (A) [inside]
